Sucralfate (USP/INN)
KEGG drug D00446
Also called: Sucralfate hydrate (JP18); Carafate (TN)

## Properties
* Formula: C12H14O11R8. xAlH3O3. yH2O

## Efficacy
* Anti-ulcerative, Antipepcin

## Diseases
* Duodenal ulcer

## Interactions
* Drug interaction

## Class
* Gastrointestinal agent
* DG01975  Agents for peptic ulcer
* DG02008  Gastric mucosal protectant

## Products
* SUCRALFATE (A-S Medication Solutions), SUCRALFATE (A-S Medication Solutions), SUCRALFATE (ATLANTIC BIOLOGICALS CORP.), SUCRALFATE (Advanced Rx Pharmacy of Tennessee), SUCRALFATE (Advanced Rx Pharmacy of Tennessee), SUCRALFATE (Advanced Rx Pharmacy of Tennessee), SUCRALFATE (Advanced Rx of Tennessee), SUCRALFATE (American Health Packaging), SUCRALFATE (American Health Packaging), SUCRALFATE (Amneal Pharmaceuticals LLC), SUCRALFATE (Amneal Pharmaceuticals NY LLC), SUCRALFATE (Amneal Pharmaceuticals NY LLC), SUCRALFATE (Aphena Pharma Solutions - Tennessee), SUCRALFATE (Aphena Pharma Solutions - Tennessee), SUCRALFATE (AvKARE), SUCRALFATE (AvKARE), SUCRALFATE (AvPAK), SUCRALFATE (Bryant Ranch Prepack), SUCRALFATE (Bryant Ranch Prepack), SUCRALFATE (Bryant Ranch Prepack), SUCRALFATE (Bryant Ranch Prepack), SUCRALFATE (Bryant Ranch Prepack), SUCRALFATE (Bryant Ranch Prepack), SUCRALFATE (Bryant Ranch Prepack), SUCRALFATE (Bryant Ranch Prepack), SUCRALFATE (Cardinal Health 107), SUCRALFATE (Cardinal Health 107), SUCRALFATE (Cardinal Health 107), SUCRALFATE (Chartwell RX), SUCRALFATE (Cosette Pharmaceuticals), SUCRALFATE (Coupler LLC), SUCRALFATE (DIRECT RX), SUCRALFATE (Direct_Rx), SUCRALFATE (Golden State Medical Supply), SUCRALFATE (Greenstone LLC), SUCRALFATE (Ingenus Pharmaceuticals), SUCRALFATE (Kesin Pharma Corporation), SUCRALFATE (Major Pharmaceuticals), SUCRALFATE (McKesson Corporation dba SKY Packaging), SUCRALFATE (Mylan Institutional), SUCRALFATE (Mylan Pharmaceuticals), SUCRALFATE (NCS HealthCare of KY), SUCRALFATE (Northwind Pharmaceuticals), SUCRALFATE (Northwind Pharmaceuticals), SUCRALFATE (Nostrum Laboratories), SUCRALFATE (NuCare Pharmaceuticals), SUCRALFATE (NuCare Pharmaceuticals), SUCRALFATE (NuCare Pharmaceuticals), SUCRALFATE (PAI Holdings), SUCRALFATE (Pacific Pharma), SUCRALFATE (Precision Dose), SUCRALFATE (Preferred Pharmaceuticals), SUCRALFATE (Preferred Pharmaceuticals), SUCRALFATE (Preferred Pharmaceuticals), SUCRALFATE (Proficient Rx LP), SUCRALFATE (Proficient Rx LP), SUCRALFATE (REMEDYREPACK), SUCRALFATE (REMEDYREPACK), SUCRALFATE (Redpharm Drug), SUCRALFATE (Redpharm drug), SUCRALFATE (Richmond Pharmaceuticals), SUCRALFATE (Strides Pharma Science Limited), SUCRALFATE (Teva Pharmaceuticals USA), SUCRALFATE (Torrent Pharmaceuticals Limited), SUCRALFATE (TruPharma), SUCRALFATE (Viona Pharmaceuticals), SUCRALFATE (VistaPharm), SUCRALFATE (Zydus Lifesciences Limited)

## Classification
* Anatomical Therapeutic Chemical (ATC) classification > A ALIMENTARY TRACT AND METABOLISM > A02 DRUGS FOR ACID RELATED DISORDERS > A02B DRUGS FOR PEPTIC ULCER AND GASTRO-OESOPHAGEAL REFLUX DISEASE (GORD) > A02BX Other drugs for peptic ulcer and gastro-oesophageal reflux disease (GORD) > A02BX02 Sucralfate
* USP drug classification > Gastrointestinal Agents > Protectants > Sucralfate
* Therapeutic category of drugs in Japan > 2  Agents affecting individual organs > 23  Digestive organ agents > 232  Peptic ulcer agents > 2329  Others
* Classification of Japanese OTC drugs > Agents for digestive organs > 10 Antacids
* Risk category of Japanese OTC drugs > Second-class OTC drugs > Inorganic and organic chemicals > Sucralfate
* Drug groups > Gastrointestinal agent > DG01975  Agents for peptic ulcer > DG02008  Gastric mucosal protectant > DG00025  Sucralfate
* Drugs listed in the Japanese Pharmacopoeia > Chemicals

## Comment
* R: SO3Al(OH)2
* Therapeutic category: 2329
* ATC code: A02BX02
* Chemical structure group: DG00025
* Product (DG00025): D00446<JP/US>

## Cross-references
* PubChem: 7847512
